alpha-D-glucose 1,6-bisphosphate(4-) (Homo sapiens): relations recorded in HumanCyc
The pairs below are inferred automatically from reactions and complexes. Any citations are for those, not for the pair itself.

alpha-D-glucose 1,6-bisphosphate(4-) is produced from 3-phosphonato-D-glyceroyl phosphate(4-); alpha-D-glucose 1-phosphate(2-).